GUCY1A2 (Homo sapiens): relations recorded in Recon X
The pairs below are inferred automatically from reactions and complexes. Any citations are for those, not for the pair itself.

GUCY1A2 catalyses a step that follows the step catalysed by ALDH1A3 [PMID 1352257, 7601467, 7761400, 7777544, 7954658, 8838319 and 9 more]; ALDH3A1 [PMID 1352257, 7601467, 7761400, 7777544, 7954658, 8838319 and 9 more]; ALDH3B1 [PMID 1352257, 7601467, 7761400, 7777544, 7954658, 8838319 and 9 more]; ALDH3B2 [PMID 1352257, 7601467, 7761400, 7777544, 7954658, 8838319 and 9 more]; ITPA [PMID 1352257, 7601467, 7761400, 7777544, 7954658, 8838319 and 9 more]; NME1 [PMID 1352257, 7601467, 7761400, 7777544, 7954658, 8838319 and 9 more]; NME2 [PMID 1352257, 7601467, 7761400, 7777544, 7954658, 8838319 and 9 more]; NME3 [PMID 1352257, 7601467, 7761400, 7777544, 7954658, 8838319 and 8 more]; NME6 [PMID 1352257, 7601467, 7761400, 7777544, 7954658, 8838319 and 8 more].
GUCY1A2 catalyses a step that precedes the step catalysed by ABCC4 [PMID 1352257, 7601467, 7761400, 7777544, 7954658, 8838319 and 13 more]; PDE10A [PMID 1352257, 1356371, 7601467, 7761400, 7777544, 7954658 and 31 more]; PDE11A [PMID 1352257, 1356371, 7601467, 7761400, 7777544, 7954658 and 31 more]; PDE1B [PMID 1352257, 1356371, 7601467, 7761400, 7777544, 7954658 and 31 more]; PDE1C [PMID 1352257, 7601467, 7761400, 7777544, 7954658, 8786098 and 24 more]; PDE3A [PMID 1352257, 7601467, 7761400, 7777544, 7954658, 8786098 and 24 more]; PDE5A [PMID 1352257, 1356371, 7601467, 7761400, 7777544, 7954658 and 31 more]; PDE6A [PMID 1352257, 1356371, 1720239, 1722240, 2155175, 2161380 and 43 more]; PDE6B [PMID 1352257, 1356371, 1720239, 1722240, 2155175, 2161380 and 43 more]; PDE6C [PMID 1352257, 7601467, 7761400, 7777544, 7954658, 8786098 and 24 more]; PDE6D [PMID 1352257, 7601467, 7761400, 7777544, 7954658, 8786098 and 24 more]; PDE6G [PMID 1352257, 1356371, 1720239, 1722240, 2155175, 2161380 and 43 more]; PDE6H [PMID 1352257, 7601467, 7761400, 7777544, 7954658, 8786098 and 24 more].
GUCY1A2 controls consumption of GTP(4-) [PMID 1352257, 1356371, 7601467, 7761400, 7777544, 7954658 and 13 more].
GUCY1A2 controls production of 3',5'-cyclic GMP(1-) [PMID 1352257, 7601467, 7761400, 7777544, 7954658, 8838319 and 8 more].
GUCY1A2 is in a complex with GUCY1B1 [PMID 1683630, 2466984, 14681455, 23505436]; GUCY1B2.